# hsa-miR-3605-3p

Organism: Homo sapiens
Source: DIANA-TarBase

Experimentally supported targets (22):
- SEMA3B (semaphorin 3B)
- CHD3 (chromodomain helicase DNA binding protein 3)
- POLR2C (RNA polymerase II subunit C)
- LRRFIP1 (LRR binding FLII interacting protein 1)
- P4HB (prolyl 4-hydroxylase subunit beta)
- MED12 (mediator complex subunit 12)
- ACTR3 (actin related protein 3)
- ARHGAP35 (Rho GTPase activating protein 35)
- IRF8 (interferon regulatory factor 8)
- PLD6 (phospholipase D family member 6)
- DSTYK (dual serine/threonine and tyrosine protein kinase)
- JUND (JunD proto-oncogene, AP-1 transcription factor subunit)
- TAF7 (TATA-box binding protein associated factor 7)
- PRKCA (protein kinase C alpha)
- DSC2 (desmocollin 2)
- CLASP1 (cytoplasmic linker associated protein 1)
- FAM47E-STBD1 (FAM47E-STBD1 readthrough)
- ESRP1 (epithelial splicing regulatory protein 1)
- EIF4G1 (eukaryotic translation initiation factor 4 gamma 1)
- PRRC2C (proline rich coiled-coil 2C)
- TPRG1L (tumor protein p63 regulated 1 like)
- VGF (VGF nerve growth factor inducible)
